Text mining of the figure suggests these Homo sapiens genes: IL1B, CXCL8, IL6, TNF, TJP1, MMP2, GRAP2, KIFAP3, NQO1, SLCO6A1, GSTK1, GSTA1, GSTA2, GSTA3, GSTA4, GSTA5, GSTM1, GSTM2, GSTM3, GSTM4, GSTM5, GSTO1, GSTO2, GSTP1, GSTT1, GSTT2, GSTZ1, GSTT2B, GCLC, GCA, GMCL1, GMCL2

Caption: Oxidative stress is associated with the pathogenesis of IBD. Oxidative stress leads to the overexpression of inflammatory factors, which destroy the intestinal barrier and cause opportunistic pathogens to invade the mucosa, exacerbating the vicious cycle. Probiotics stimulate the expression of antioxidant enzymes and relieve IBD by activating the Nrf2 signaling pathway. Superoxide (O2·−), peroxy radical (RO2·), hydroxyl radical (HO·), hydroperoxy radical (HO2·), NAD(P)H dehydrogenase quinone 1 (NQO1), glutathione S-transferase (GST), heme oxygenase 1 (HMOX1), glutamate cysteine ligase (GCL), and glutathione (GSH).
Paper: Exploring the Benefits of Probiotics in Gut Inflammation and Diarrhea—From an Antioxidant Perspective. Qihui Li, et al. Antioxidants (Basel). 2023 Jul;12(7):1342. PMC10376667, F1
Pathway figure: Exploring the Benefits of Probiotics in Gut Inflammation and Diarrhea—From an Antioxidant Perspective
